Text mining of the figure suggests these Homo sapiens genes: ACE2, ACE, ATR, TMPRSS2

Caption: ACE2 function and its regulation in severe acute respiratory syndrome coronavirus 2 (SARS‐CoV‐2) infection. ACE2 is a carboxypeptidase that catalyses and inactivates angiotensin I and angiotensin II, respectively, into the vasodilator peptides angiotensin‐(1–9) and angiotensin‐(1–7), which bind Mas receptor (MasR) leading to reduced inflammation and vasodilation. ACE2 also cleaves [des‐Arg9]bradykinin ([des‐Arg9]BK), a bioactive kinin derived from kininogen pathway, into inactive metabolites. ACE2 is the cell entry target for SARS‐CoV‐2. The binding of viral spike glycoprotein with ACE2 and the priming of the spike through the transmembrane protease serine 2 (TMPRSS2) lead to SARS‐CoV‐2 infection. The binding of SARS‐CoV‐2 down‐regulates ACE2 expression, leading to a reduction of its enzymatic activity and the ensuing increase of angiotensin II and [des‐Arg9]BK levels. Angiotensin II takes its deleterious effect by binding the angiotensin II type 1 receptor (AT1R), whereas [des‐Arg9]BK concurs to inflammation by binding bradykinin 1 receptor (B1R), resulting in severe lung injury, pulmonary inflammation and oedema, increased coagulation, hypertension and cardiac hypertrophy, which are all features of coronavirus disease 2019 patients
Paper: A lesson from a saboteur: High‐MW kininogen impact in coronavirus‐induced disease 2019. Chiara Colarusso, et al. Br J Pharmacol. 2020 Nov;177(21):4866-4872. PMC7300552, F1
Pathway figure: ACE2 function and its regulation in severe acute respiratory syndrome coronavirus 2 (SARS‐CoV‐2) infection
